A biosynthetic gene cluster
Organism: Melittangium boletus DSM 14713 (NCBI taxon 1294270)
Biosynthetic class: ribosomal, RiPP (RiPP type Lanthipeptide; peptidases MEBOL_007579)
Locus: CP022163.1, positions 9254170-9257058. Evidence linking the locus to the compound: Heterologous expression [doi:10.1016/j.jbiosc.2024.02.001]
Annotation: completeness partial, quality questionable.

References: doi:10.1016/j.jbiosc.2024.02.001

This cluster makes boletupeptin (MIBiG BGC0003262).

Compounds
boletupeptin: C45H73N11O16S, 1055.4957 Da; SMILES CC(CC1NC(CNC(C(NC(C(CC(O)=O)N)=O)CC(CSCC(C(NC(C(NC(C(O)=O)CC(O)=O)=O)C)=O)NC2=O)(C(NC(C(NC(C(NC2C(C)C)=O)CC(C)C)=O)CC(C)C)=O)NC1=O)=O)=O)C; structure evidence: MS/MS [doi:10.1016/j.jbiosc.2024.02.001]